# Bafetinib
Type: chemical
Organism: Homo sapiens
Identifier: CID:24853523

Targets:
1. Bafetinib (chemical) down-regulates BCR-ABL (fusion protein) by chemical inhibition. Other
2. Bafetinib (chemical) down-regulates the activity of BCR-ABL (fusion protein) by chemical inhibition. PMID 21154127
3. Bafetinib (chemical) down-regulates LYN by chemical inhibition. Other